Proposed mechanism by which ACA affects the TNF-Alpha-induced NFKB pathway and ICAM-1 expression
1′-Acetoxychavicol Acetate Selectively Downregulates Tumor Necrosis Factor Receptor-Associated Factor 2 (TRAF2) Expression. Chihiro Moriwaki, et al. Molecules. 2025 Mar;30(6). PMC11945442, F11

Proposed mechanism by which ACA affects the TNF-α-induced NF-κB pathway and ICAM-1 expression. Upon binding to TNF-α, TNF-R1 recruits TRADD, RIPK1, and TRAF2, which are required for the activation of NF-κB. NF-κB translocates to the nucleus and promotes the transcription of ICAM-1 as one of its target genes. ICAM-1 mRNA is then used to synthesize its translated product, which is transported to the cell surface. As an initial step in TNF-α-induced ICAM-1 expression, ACA downregulates TRAF2 expression through proteasome-dependent degradation. Luciferase reporter and quantitative PCR assays suggest that ACA inhibits the transcriptional process of NF-κB in addition to its effects on TRAF2

Text mining of the figure suggests these Homo sapiens genes: TRADD, RIPK1, TRAF2, ICAM1
